Reaction: L-Phenylalanine + O2 <-> H2O + CO2 + 2-Phenylacetamide (SABIO-RK)

Pseudomonas savastanoi: tryptophan 2-monooxygenase (EC 1.13.12.3), iaaM (P06617).
  - O2 + L-Phenylalanine => CO2 + H2O + 2-Phenylacetamide; rate law Ping Pong; recombinant; pH 8.3, 25 °C; kcat 11 ± 0.2 s^-1, Km(O2) 0.00025 ± 1e-05 M, Km(L-Phenylalanine) 0.0024 ± 0.0004 M, kcat/Km(L-Phenylalanine) 4500 ± 1300 M^-1 s^-1, kcat/Km(O2) 4.2e+04 ± 1300 M^-1 s^-1, concentration(O2) 6e-05 to 0.0012 M, concentration(L-Phenylalanine) 0.0005 to 0.01 M, concentration(unknown compound) 1e-07 M